RABGGTB: pathway-derived functional interactions
Reactome functional interaction network. Organism: Homo sapiens.

- RABGGTB inhibits (-) [inhibition, same complex, shared input] RABGGTA.
- RABGGTB is functionally linked, without direction, to [same complex, same reaction, shared input] PTP4A2.
- RABGGTB is functionally linked, without direction, to [same complex, shared input] CHM, CHML, RAB11A, RAB11B, RAB13, RAB1A, RAB1B, RAB2A, RAB38, RAB3A, RAB5A, RAB8A.